L-lysine biosynthesis via DAP pathway in Neisseria gonorrhoeae (strain NCCP11945)

Class: Amino-acid biosynthesis

Sub-pathway: (S)-tetrahydrodipicolinate from L-aspartate
Step 4 of 4: 4-hydroxy-tetrahydrodipicolinate reductase, gene dapB (NGK_2493), UniProt B4RR35, EC 1.17.1.8
  (S)-2,3,4,5-tetrahydrodipicolinate + NAD(+) + H2O = (2S,4S)-4-hydroxy-2,3,4,5-tetrahydrodipicolinate + NADH + H(+) [RHEA:35323]
  (S)-2,3,4,5-tetrahydrodipicolinate + NADP(+) + H2O = (2S,4S)-4-hydroxy-2,3,4,5-tetrahydrodipicolinate + NADPH + H(+) [RHEA:35331]
  Location: Cytoplasm
  Function: Catalyzes the conversion of 4-hydroxy-tetrahydrodipicolinate (HTPA) to tetrahydrodipicolinate.
  Evidence for the pathway: by sequence model

Sub-pathway: LL-2,6-diaminopimelate from (S)-tetrahydrodipicolinate (succinylase route)
Step 1 of 3: 2,3,4,5-tetrahydropyridine-2,6-dicarboxylate N-succinyltransferase, gene dapD (NGK_2054), UniProt B4RNN0, EC 2.3.1.117
  (S)-2,3,4,5-tetrahydrodipicolinate + succinyl-CoA + H2O = (S)-2-succinylamino-6-oxoheptanedioate + CoA [RHEA:17325]
  Location: Cytoplasm
  Evidence for the pathway: by sequence model
Step 3 of 3: Succinyl-diaminopimelate desuccinylase, gene dapE (NGK_0798), UniProt B4RKY8, EC 3.5.1.18
  N-succinyl-(2S,6S)-2,6-diaminopimelate + H2O = (2S,6S)-2,6-diaminopimelate + succinate [RHEA:22608]
  Cofactors: Zn(2+), Co(2+)
  Function: Catalyzes the hydrolysis of N-succinyl-L,L-diaminopimelic acid (SDAP), forming succinate and LL-2,6-diaminopimelate (DAP), an intermediate involved in the bacterial biosynthesis of lysine and meso-diaminopimelic acid, an essential component of bacterial cell walls.
  Evidence for the pathway: by sequence model
